Organism: Mus musculus

Receptors in cell-cell communication lists:
- Cntn3 (Contactin-3): listed by ConnectomeDB2025; inferred from the human pair; PMID 34958801
- Cntn4 (Contactin-4): listed by ConnectomeDB2025; inferred from the human pair; PMID 34958801
- Cntn5 (Contactin-5): listed by ConnectomeDB2025; inferred from the human pair; PMID 34958801

Ligand: Aplp1
Protein name: Amyloid beta precursor like protein 1